MNXR121840: reaction in the MetaNetX namespace

Reaction: a 5,10-methenyltetrahydrofolate + H2O = a (6S)-5-formyltetrahydrofolate
Not balanced or not checked.
Compounds:
- a 5,10-methenyltetrahydrofolate (MNXM1101127; metacycM:5-10-METHENYL-THF-GLU-N), C20H20N7O5*, charge 0, SMILES [*]C(=O)CC[C@H](NC(=O)C1=CC=C(N2C=[N+]3C4=C(N=C(N)NC4=O)NC[C@@H]3C2)C=C1)C(=O)[O-]
- H2O (WATER; mnx:WATER), H2O, charge 0, SMILES [H]O[H]
- a (6S)-5-formyltetrahydrofolate (MNXM147435; metacycM:N5-Formyl-THF-Glu-N), C20H21N7O6*, charge -1, SMILES [*]C(=O)CC[C@H](NC(=O)C1=CC=C(NC[C@H]2CNC3=C(C(=O)NC(N)=N3)N2C=O)C=C1)C(=O)[O-]

The same reaction in each source database:
- MetaCyc RXN-6321: a 5,10-methenyltetrahydrofolate + H2O => a (6S)-5-formyltetrahydrofolate + H+
